Automatic matches of the figure's words to Homo sapiens gene names (unchecked): CBL, FAS, PDK1, PDK2, GSK3B, INS, INSR, TSC2, TSC1, RHEB, BAD, MTOR, GRB2, ELK1

Caption: Insulin signaling KEGG pathway in adipose tissue. Green shade denotes down-regulation while red/yellow tones denote up-regulation of genes in SCE cows. The genes enclosed in a colored box were not present on the microarray platform but were analyzed by qPCR.
Paper: Postpartal Subclinical Endometritis Alters Transcriptome Profiles in Liver and Adipose Tissue of Dairy Cows. Haji Akbar, et al. Bioinform Biol Insights. 2014;8:45-63. PMC3934763, Figure 7
Pathway figure: Insulin signaling KEGG pathway in adipose tissue
